SNAIL/RELA/PARP1
Type: complex
Organism: Homo sapiens
Identifier: SIGNOR-C198
Members: SNAI1, PARP1, RELA

Curated causal relations that act on it:
PARP1 (Poly [ADP-ribose] polymerase 1) is a component of SNAIL/RELA/PARP1 (complex).
  Evidence (PMID 22223884; Homo sapiens): Therefore, we conclude that the endogenous proteins PARP1, p65NF-κB and Snail1 form a ternary complex in the nuclei of cells that are actively expressing fibronectin

RELA (Transcription factor p65) is a component of SNAIL/RELA/PARP1 (complex).
  Evidence (PMID 22223884; Homo sapiens, fibroblast, mesenchymal cell): Therefore, we conclude that the endogenous proteins PARP1, p65NF-κB and Snail1 form a ternary complex in the nuclei of cells that are actively expressing fibronectin

SNAI1 (Zinc finger protein SNAI1) is a component of SNAIL/RELA/PARP1 (complex).
  Evidence (PMID 22223884; Homo sapiens, fibroblast, mesenchymal cell): Therefore, we conclude that the endogenous proteins PARP1, p65NF-κB and Snail1 form a ternary complex in the nuclei of cells that are actively expressing fibronectin